Data on one enzyme class from the literature (BRENDA)
Reaction: UDP-4-amino-4,6-dideoxy-N-acetyl-beta-L-altrosamine + 2-oxoglutarate = UDP-2-acetamido-2,6-dideoxy-beta-L-arabino-hex-4-ulose + L-glutamate
Natural substrates and products in Helicobacter pylori: UDP-2-acetamido-2,6-dideoxy-beta-L-arabino-hex-4-ulose + L-glutamate -> UDP-4-amino-4,6-dideoxy-L-N-acetyl-beta-L-altrosamine + 2-oxoglutarate (the enzyme is involved biosynthesis of pseudaminic acid) [Schoenhofen 2006a]; UDP-2-acetamido-2,6-dideoxy-beta-L-arabino-hex-4-ulose + L-glutamate -> UDP-4-amino-4,6-dideoxy-L-N-acetyl-beta-L-altrosamine + 2-oxoglutarate (the enzyme is involved biosynthesis of pseudaminic acid. Helicobacter pylori flagellin is heavily glycosylated with pseudaminic acid. The glycosylation process is essential for assembly of functional flagellar filaments and consequent bacterial motility. Motility is a key virulence factor for this and other important pathogens) [Schoenhofen 2006b]
Substrates and products in Helicobacter pylori: UDP-2-acetamido-2,6-dideoxy-beta-L-arabino-hex-4-ulose + L-glutamate -> UDP-4-amino-4,6-dideoxy-L-N-acetyl-beta-L-altrosamine + 2-oxoglutarate [Schoenhofen 2006a, Schoenhofen 2006b]
Cofactors in Helicobacter pylori: pyridoxal 5'-phosphate (a pyridoxal 5'-phosphate protein) [Schoenhofen 2006a, Schoenhofen 2006b]
Function in Helicobacter pylori: physiological function (the enzyme is involved biosynthesis of 5,7-bis(acetylamino)-3,5,7,9-tetradeoxy-L-glycero-alpha-L-manno-2-nonulopyranosonic acid (pseudaminic acid). Helicobacter pylori flagellin is heavily glycosylated with pseudaminic acid. The glycosylation process is essential for assembly of functional flagellar filaments and consequent bacterial motility. Motility is a key virulence factor for this and other important pathogens) [Schoenhofen 2006b]
Subunits in Helicobacter pylori: homodimer (PseC is a homodimer in solution (as shown by dynamic light scattering) as well as in the crystal structure, where the two monomers are related by 2fold crystallographic symmetry. The inter-subunit interactions are extensive, involving several elements of secondary structure, predominantly from the N-terminal domains of both monomers. Each monomer contributes to the active site) [Schoenhofen 2006b]
pH optimum in Helicobacter pylori: 7.7 (assay at) [Schoenhofen 2006a]; 7.2 (assay at) [Schoenhofen 2006b]
Temperature optimum in Helicobacter pylori: 37 °C (assay at) [Schoenhofen 2006a, Schoenhofen 2006b]
Crystal structure in Helicobacter pylori: crystal structure of the native protein, its complexes with pyridoxal 5'-phosphate alone and in combination with UDP-4-amino-4,6-dideoxy-L-N-acetyl-beta-L-altrosamine. A crystal of apo-PseC is obtained in 2 days at 20°C from a hanging drop by mixing 0.0015 ml of protein in buffer with 0.0015 ml of reservoir solution containing 0.2 M ammonium acetate, 0.1 M trisodium citrate, pH 5.6, 30% polyethylene glycol 4000. The crystals belong to space group P2(1)2(1)2 with unit cell dimensions a = 87.7, b = 155.4, and c = 71.5 A and Z = 4 [Schoenhofen 2006b]
Application in Helicobacter pylori: medicine (the enzyme is involved biosynthesis of 5,7-bis(acetylamino)-3,5,7,9-tetradeoxy-L-glycero-alpha-L-manno-2-nonulopyranosonic acid (pseudaminic acid). Helicobacter pylori flagellin is heavily glycosylated with pseudaminic acid. The glycosylation process is essential for assembly of functional flagellar filaments and consequent bacterial motility. Because motility is a key virulence factor for this and other important pathogens, the pseudaminic acid biosynthetic pathway offers potential for novel therapeutic targets) [Schoenhofen 2006b]
Natural substrates and products in Campylobacter jejuni: UDP-2-acetamido-2,6-dideoxy-beta-L-arabino-hex-4-ulose + L-glutamate -> UDP-4-amino-4,6-dideoxy-L-N-acetyl-beta-L-altrosamine + 2-oxoglutarate (the enzyme is involved biosynthesis of pseudaminic acid) [Schoenhofen 2006a]
Substrates and products in Campylobacter jejuni: UDP-2-acetamido-2,6-dideoxy-beta-L-arabino-hex-4-ulose + L-glutamate -> UDP-4-amino-4,6-dideoxy-L-N-acetyl-beta-L-altrosamine + 2-oxoglutarate (the enzyme (Cj1294) does not utilize UDP-2-acetamido-2,6-dideoxy-alpha-D-xylo-4-hexulose as substrate) [Schoenhofen 2006a]
Cofactors in Campylobacter jejuni: pyridoxal 5'-phosphate (a pyridoxal 5'-phosphate protein) [Schoenhofen 2006a]
KM in Campylobacter jejuni: 0.052 mM for UDP-2-acetamido-2,6-dideoxy-beta-L-arabino-hex-4-ulose (pH 7.7, 37°C) [Schoenhofen 2006a]
kcat in Campylobacter jejuni: 0.067 s-1 for UDP-2-acetamido-2,6-dideoxy-beta-L-arabino-hex-4-ulose (pH 7.7, 37°C) [Schoenhofen 2006a]
pH optimum in Campylobacter jejuni: 7.7 (assay at) [Schoenhofen 2006a]
Temperature optimum in Campylobacter jejuni: 37 °C (assay at) [Schoenhofen 2006a]

Natural substrates and products in Campylobacter jejuni 11168: UDP-2-acetamido-2,6-dideoxy-beta-L-arabino-hex-4-ulose + L-glutamate -> UDP-4-amino-4,6-dideoxy-L-N-acetyl-beta-L-altrosamine + 2-oxoglutarate (the enzyme is involved biosynthesis of pseudaminic acid) [Schoenhofen 2006a]
Substrates and products in Campylobacter jejuni 11168: UDP-2-acetamido-2,6-dideoxy-beta-L-arabino-hex-4-ulose + L-glutamate -> UDP-4-amino-4,6-dideoxy-L-N-acetyl-beta-L-altrosamine + 2-oxoglutarate (the enzyme (Cj1294) does not utilize UDP-2-acetamido-2,6-dideoxy-alpha-D-xylo-4-hexulose as substrate) [Schoenhofen 2006a]

Enzyme: EC 2.6.1.92: UDP-4-amino-4,6-dideoxy-N-acetyl-beta-L-altrosamine transaminase.
Class: Transferases > Transferring nitrogenous groups > Transaminases
Synonyms: Cj1294, HP0366, PseC
KEGG pathways: Amino sugar and nucleotide sugar metabolism
MetaCyc pathways: 2-acetamido-4-amino-2,4,6-trideoxy-alpha-D-galactosyl-diphospho-ditrans,octacis-undecaprenol biosynthesis; CMP-pseudaminate biosynthesis; UDP-yelosamine biosynthesis; polymyxin resistance
Protein in Helicobacter pylori: pseC (O25130) [Schoenhofen 2006a, Schoenhofen 2006b]
Names used in Helicobacter pylori: HP0366 [Schoenhofen 2006a, Schoenhofen 2006b]; PseC [Schoenhofen 2006b]
Protein in Campylobacter jejuni: studied in [Schoenhofen 2006a]
Names used in Campylobacter jejuni: Cj1294 [Schoenhofen 2006a]

References:
[Schoenhofen 2006a] Schoenhofen, I.C.; McNally, D.J.; Vinogradov, E.; Whitfield, D.; Young, N.M.; Dick, S.; Wakarchuk, W.W.; Brisson, J.R.; Logan, S.M. Functional characterization of dehydratase/aminotransferase pairs from Helicobacter and Campylobacter: enzymes distinguishing the pseudaminic acid and bacillosamine biosynthetic pathways (2006), J. Biol. Chem., 281, 723-732.
[Schoenhofen 2006b] Schoenhofen, I.C.; Lunin, V.V.; Julien, J.P.; Li, Y.; Ajamian, E.; Matte, A.; Cygler, M.; Brisson, J.R.; Aubry, A.; Logan, S.M.; Bhatia, S.; Wakarchuk, W.W.; Young, N.M. Structural and functional characterization of PseC, an aminotransferase involved in the biosynthesis of pseudaminic acid, an essential flagellar modification in Helicobacter pylori (2006), J. Biol. Chem., 281, 8907-8916.